D-galacturonate reductase
KEGG ortholog K19634
Symbol: gar1
EC: 1.1.1.365

## Reactions catalysed
* L-Galactonate + NADP+ <=> D-Galacturonate + NADPH + H+ (R07676)

## Pathways
* Pentose and glucuronate interconversions (map00040)
* Metabolic pathways (map01100)
* Microbial metabolism in diverse environments (map01120)

## Modules
* Galacturonate degradation, fungi, galacturonate => glycerol (M00630)

## Functional classification
* Enzymes > 1. Oxidoreductases > 1.1  Acting on the CH-OH group of donors > 1.1.1  With NAD+ or NADP+ as acceptor > 1.1.1.365  D-galacturonate reductase

## References
* Kuorelahti S et al. Identification in the mold Hypocrea jecorina of the first fungal D-galacturonic acid reductase. Biochemistry 44:11234-40 (2005) doi:10.1021/bi050792f
